EC 1.1.1.138: mannitol 2-dehydrogenase (NADP(+))

Other names: NADP-dependent mannitol dehydrogenase
Class: Oxidoreductases (EC 1.-.-.-) > Acting on the CH-OH group of donors (EC 1.1.-.-) > With NAD(+) or NADP(+) as acceptor (EC 1.1.1.-)
Reaction catalysed:
- D-mannitol + NADP(+) = D-fructose + NADPH + H(+)
Rhea reactions: D-mannitol + NADP(+) = D-fructose + NADPH + H(+) (RHEA:16765)

Swiss-Prot proteins (7 in 7 organisms):
- Agaricus bisporus (White button mushroom): mtdH (O93868)
- Alternaria alternata (Alternaria rot fungus) (Torula alternata): P0C0Y4
- Aureobasidium melanogenum (Aureobasidium pullulans var. melanogenum): A0A223HDI5
- Cladosporium herbarum (Davidiella tassiana): P0C0Y5
- Trichoderma reesei (strain ATCC 56765 / BCRC 32924 / NRRL 11460 / VTT-D-86271 / Rut C-30) (Hypocrea jecorina): lxr1 (Q8NK50)
- Uromyces fabae (Rust fungus): PIG8 (O00058)
- Yarrowia lipolytica (strain CLIB 122 / E 150) (Yeast) (Candida lipolytica): YALI0B16192g (Q6CEE9)
